voltage-dependent calcium channel gamma-6
KEGG ortholog K04871
Symbol: CACNG6

Pathways
MAPK signaling pathway (map04010)
Cardiac muscle contraction (map04260)
Adrenergic signaling in cardiomyocytes (map04261)
Oxytocin signaling pathway (map04921)
Hypertrophic cardiomyopathy (map05410)
Arrhythmogenic right ventricular cardiomyopathy (map05412)
Dilated cardiomyopathy (map05414)

Functional classification
KEGG Orthology (KO) > Brite Hierarchies > Protein families: signaling and cellular processes > Ion channels
Ion channels > Voltage-gated cation channels > Calcium channel, voltage-gated (Cav)

Genes in model organisms
Homo sapiens (human): CACNG6
Mus musculus (house mouse): Cacng6
Rattus norvegicus (rat): Cacng6
Danio rerio (zebrafish): cacng6b, cacng6a

Cross-references
GO: 0005245
TC: 8.A.16.1.2

References
Burgess DL et al. A cluster of three novel Ca2+ channel gamma subunit genes on chromosome 19q13.4: evolution and expression profile of the gamma subunit gene family. Genomics 71:339-50 (2001) doi:10.1006/geno.2000.6440
